Organism: Mus musculus
Source: CellChatDB v2

Ligand -> receptor pairs (+ joins subunits):
- Slc32a1+Gad1 -> Gabbr1 (non-protein signaling; PMID 32871173, 30541966)
- Slc6a1+Gad1 -> Gabbr1 (non-protein signaling; PMID 32871173, 30541966)
- Slc6a11+Gad1 -> Gabbr1 (non-protein signaling; PMID 32871173, 30541966)
- Slc6a12+Gad1 -> Gabbr1 (non-protein signaling; PMID 32871173, 30541966)
- Slc6a13+Gad1 -> Gabbr1 (non-protein signaling; PMID 32871173, 30541966)
- Slc6a6+Gad1 -> Gabbr1 (non-protein signaling; PMID 32871173, 30541966)
- Slc6a8+Gad1 -> Gabbr1 (non-protein signaling; PMID 32871173, 30541966)
- Slc32a1+Gad2 -> Gabbr1 (non-protein signaling; PMID 32871173, 30541966)
- Slc6a1+Gad2 -> Gabbr1 (non-protein signaling; PMID 32871173, 30541966)
- Slc6a11+Gad2 -> Gabbr1 (non-protein signaling; PMID 32871173, 30541966)
- Slc6a12+Gad2 -> Gabbr1 (non-protein signaling; PMID 32871173, 30541966)
- Slc6a13+Gad2 -> Gabbr1 (non-protein signaling; PMID 32871173, 30541966)
- Slc6a6+Gad2 -> Gabbr1 (non-protein signaling; PMID 32871173, 30541966)
- Slc6a8+Gad2 -> Gabbr1 (non-protein signaling; PMID 32871173, 30541966)
- Slc32a1+Gad1 -> Gabbr2 (non-protein signaling; PMID 32871173, 30541966)
- Slc6a1+Gad1 -> Gabbr2 (non-protein signaling; PMID 32871173, 30541966)
- Slc6a11+Gad1 -> Gabbr2 (non-protein signaling; PMID 32871173, 30541966)
- Slc6a12+Gad1 -> Gabbr2 (non-protein signaling; PMID 32871173, 30541966)
- Slc6a13+Gad1 -> Gabbr2 (non-protein signaling; PMID 32871173, 30541966)
- Slc6a6+Gad1 -> Gabbr2 (non-protein signaling; PMID 32871173, 30541966)
- Slc6a8+Gad1 -> Gabbr2 (non-protein signaling; PMID 32871173, 30541966)
- Slc32a1+Gad2 -> Gabbr2 (non-protein signaling; PMID 32871173, 30541966)
- Slc6a1+Gad2 -> Gabbr2 (non-protein signaling; PMID 32871173, 30541966)
- Slc6a11+Gad2 -> Gabbr2 (non-protein signaling; PMID 32871173, 30541966)
- Slc6a12+Gad2 -> Gabbr2 (non-protein signaling; PMID 32871173, 30541966)
- Slc6a13+Gad2 -> Gabbr2 (non-protein signaling; PMID 32871173, 30541966)
- Slc6a6+Gad2 -> Gabbr2 (non-protein signaling; PMID 32871173, 30541966)
- Slc6a8+Gad2 -> Gabbr2 (non-protein signaling; PMID 32871173, 30541966)

Ligand-side genes: Gad1 (Glutamate decarboxylase 1); Gad2 (Glutamate decarboxylase 2); Slc32a1 (Vesicular inhibitory amino acid transporter); Slc6a1 (Sodium- and chloride-dependent GABA transporter 1); Slc6a11 (Sodium- and chloride-dependent GABA transporter 3); Slc6a12 (Sodium- and chloride-dependent betaine transporter); Slc6a13 (Sodium- and chloride-dependent GABA transporter 2); Slc6a6 (Sodium- and chloride-dependent taurine transporter); Slc6a8 (Sodium- and chloride-dependent creatine transporter 1)
Receptor genes: Gabbr1 (Gamma-aminobutyric acid type B receptor subunit 1); Gabbr2 (Gamma-aminobutyric acid type B receptor subunit 2)

Signalling family: GABA-B signalling